orcinol + S-adenosyl-L-methionine = 3-methoxy-5-methylphenol + S-adenosyl-L-homocysteine + H(+)
Rhea reaction RHEA:80563

Left side:
- orcinol: CHEBI:16536; formula C7H8O2, charge 0; SMILES Cc1cc(O)cc(O)c1
- S-adenosyl-L-methionine [S-adenosyl-L-methionine zwitterion]: CHEBI:59789; formula C15H23N6O5S, charge 1; SMILES C[S+](CC[C@H]([NH3+])C(=O)[O-])C[C@H]1O[C@@H](n2cnc3c(N)ncnc32)[C@H](O)[C@@H]1O
Right side:
- 3-methoxy-5-methylphenol: CHEBI:167432; formula C8H10O2, charge 0; SMILES COc1cc(C)cc(O)c1
- S-adenosyl-L-homocysteine [S-adenosyl-L-homocysteine zwitterion]: CHEBI:57856; formula C14H20N6O5S, charge 0; SMILES Nc1ncnc2c1ncn2[C@@H]1O[C@H](CSCC[C@H]([NH3+])C(=O)[O-])[C@@H](O)[C@H]1O
- H(+) [hydron]: CHEBI:15378; formula H, charge 1; SMILES [H+]
Reaction SMILES (left to right): CC1=CC(O)=CC(O)=C1.C[S+](CC[C@H]([NH3+])C(=O)[O-])C[C@H]1O[C@@H](N2C=NC3=C2N=CN=C3N)[C@H](O)[C@@H]1O>>COC1=CC(C)=CC(O)=C1.NC1=NC=NC2=C1N=CN2[C@@H]1O[C@H](CSCC[C@H]([NH3+])C(=O)[O-])[C@@H](O)[C@H]1O.[H+]
Status: approved, chemically balanced.
Cross-references: MetaCyc RXN-9017

Literature: PMID:12177504, PMID:16233496
